Dimethylallyl diphosphate biosynthesis in Thermoanaerobacter pseudethanolicus (strain ATCC 33223 / 39E) (Clostridium thermohydrosulfuricum)

Class: Isoprenoid biosynthesis

Sub-pathway: dimethylallyl diphosphate from (2E)-4-hydroxy-3-methylbutenyl diphosphate
Step 1 of 1: 4-hydroxy-3-methylbut-2-enyl diphosphate reductase, gene ispH (Teth39_1169), UniProt B0K9L0, EC 1.17.7.4
  isopentenyl diphosphate + 2 oxidized [2Fe-2S]-[ferredoxin] + H2O = (2E)-4-hydroxy-3-methylbut-2-enyl diphosphate + 2 reduced [2Fe-2S]-[ferredoxin] + 2 H(+) [RHEA:24488]
  dimethylallyl diphosphate + 2 oxidized [2Fe-2S]-[ferredoxin] + H2O = (2E)-4-hydroxy-3-methylbut-2-enyl diphosphate + 2 reduced [2Fe-2S]-[ferredoxin] + 2 H(+) [RHEA:24825]
  Cofactors: [4Fe-4S] cluster
  Evidence for the pathway: by sequence model
